A KEGG ortholog group

## Pathways
- Signaling pathways regulating pluripotency of stem cells (map04550)

## Functional classification
- KEGG Orthology (KO) > Brite Hierarchies > Protein families: genetic information processing > Transcription factors
- Transcription factors > Eukaryotic type > Helix-turn-helix > Homeo domain LIM

This ortholog is insulin gene enhancer protein ISL-1.
KEGG ortholog K09370
Symbol: ISL1

## Genes in model organisms
- Homo sapiens (human): ISL1
- Mus musculus (house mouse): Isl1
- Drosophila melanogaster (fruit fly): tup
- Rattus norvegicus (rat): Isl1
- Danio rerio (zebrafish): isl1a, isl1b

## References
- Thaler JP et al. A postmitotic role for Isl-class LIM homeodomain proteins in the assignment of visceral spinal motor neuron identity. Neuron 41:337-50 (2004) doi:10.1016/S0896-6273(04)00011-X
